CRNN (Homo sapiens): relations recorded in Comparative Toxicogenomics Database
This database curates links between chemicals and genes. Its gene-to-gene pairs are inferred by rule, often only because both genes are linked to the same chemical, so the cited papers may not show a direct effect.

CRNN is affected by Arsenic [PMID 32525701]; CGP 52608 [PMID 28238834]; Resveratrol [PMID 23557933]; all-trans-retinoic acid [PMID 25240866]; benzo[a]pyrene [PMID 27901495]; bisphenol A [PMID 31601247]; crocidolite asbestos [PMID 25351596]; fulvestrant [PMID 31601247]; methotrexate [PMID 24449571]; paracetamol [PMID 22230336]; ribonucleotide; sodium arsenite [PMID 34032870]; sodium dodecyl sulfate [PMID 25240866]; valproic acid [PMID 29154799].
CRNN is in a complex with RORA.